RHEA:13769: glycerol dehydrogenase

Enzyme classification: EC 1.1.1.6, glycerol dehydrogenase
Equation: glycerol + NAD(+) = dihydroxyacetone + NADH + H(+)
Participants:
- glycerol: CHEBI:17754; formula C3H8O3, charge 0; SMILES OCC(O)CO
- NAD(+) [NAD(1−)]: CHEBI:57540; formula C21H26N7O14P2, charge -1; SMILES NC(=O)c1ccc[n+]([C@@H]2O[C@H](COP(=O)([O-])OP(=O)([O-])OC[C@H]3O[C@@H](n4cnc5c(N)ncnc54)[C@H](O)[C@@H]3O)[C@@H](O)[C@H]2O)c1
- dihydroxyacetone: CHEBI:16016; formula C3H6O3, charge 0; SMILES O=C(CO)CO
- NADH [NADH(2−)]: CHEBI:57945; formula C21H27N7O14P2, charge -2; SMILES NC(=O)C1=CN([C@@H]2O[C@H](COP(=O)([O-])OP(=O)([O-])OC[C@H]3O[C@@H](n4cnc5c(N)ncnc54)[C@H](O)[C@@H]3O)[C@@H](O)[C@H]2O)C=CC1
- H(+) [hydron]: CHEBI:15378; formula H, charge 1; SMILES [H+]
Reaction SMILES (left to right): OCC(O)CO.NC(=O)C1=CC=C[N+]([C@@H]2O[C@H](COP(=O)([O-])OP(=O)([O-])OC[C@H]3O[C@@H](N4C=NC5=C4N=CN=C5N)[C@H](O)[C@@H]3O)[C@@H](O)[C@H]2O)=C1>>O=C(CO)CO.NC(=O)C1=CN([C@@H]2O[C@H](COP(=O)([O-])OP(=O)([O-])OC[C@H]3O[C@@H](N4C=NC5=C4N=CN=C5N)[C@H](O)[C@@H]3O)[C@@H](O)[C@H]2O)C=CC1.[H+]
Status: approved, chemically balanced.
Gene Ontology function: GO:0008888 glycerol dehydrogenase (NAD+) activity
Cross-references: M-CSA M0312; EcoCyc GLYCDEH-RXN; MetaCyc GLYCDEH-RXN; KEGG R01034
Specific form of: a secondary alcohol + NAD(+) = a ketone + NADH + H(+) (RHEA:10740); glycerol + A = dihydroxyacetone + AH2 (RHEA:17493)

Enzymes curated in Swiss-Prot (9 proteins, 9 organisms):
- Citrobacter freundii: dhaD, Glycerol dehydrogenase (P45511; experimental; PMID:7635824)
- Escherichia coli (strain K12): gldA, Glycerol dehydrogenase (P0A9S5; experimental; PMID:18179582, PMID:3920199, PMID:40950, PMID:6365902, PMID:8132480)
- Geobacillus stearothermophilus (Bacillus stearothermophilus): gldA, Glycerol dehydrogenase (P32816; experimental; PMID:2493267)
- Geobacillus thermodenitrificans (strain NG80-2): adh1, Long-chain-alcohol dehydrogenase 1 (A4IP64; experimental; PMID:19383697)
- Listeria innocua serovar 6a (strain ATCC BAA-680 / CLIP 11262): golD, NAD-dependent glycerol dehydrogenase (Q92EU6; experimental; PMID:22773791)
- Schizosaccharomyces pombe (strain 972 / ATCC 24843) (Fission yeast): gld1, Glycerol dehydrogenase 1 (O13702; experimental; PMID:20396879)
- Escherichia coli O6:H1 (strain CFT073 / ATCC 700928 / UPEC): gldA, Glycerol dehydrogenase (P0A9S6; by similarity)
- Pseudomonas putida (Arthrobacter siderocapsulatus): gldA, Glycerol dehydrogenase (P50173; by similarity)
- Thermotoga maritima (strain ATCC 43589 / DSM 3109 / JCM 10099 / NBRC 100826 / MSB8): gldA, Glycerol dehydrogenase (Q9WYQ4; by similarity)

Literature: PMID:11566129
